MNXR134255: reaction in the MetaNetX namespace

Reaction: CMP-N-acetyl-beta-neuraminate (MNXM1103953) = a glycoprotein (MNXM39799)
Not balanced or not checked.
Compounds:
- CMP-N-acetyl-beta-neuraminate (MNXM1103953; chebi:57812), C20H29N4O16P, charge -2, SMILES CC(=O)N[C@H]1[C@H]([C@H](O)[C@H](O)CO)O[C@](OP(=O)([O-])OC[C@H]2O[C@@H](N3C=CC(N)=NC3=O)[C@H](O)[C@@H]2O)(C(=O)[O-])C[C@@H]1O
- a glycoprotein (MNXM39799; metacycM:Glycoproteins), C28H47N5O18, charge 0, SMILES CC(O)=N[C@H]1[C@H](O[C@H]2[C@H](O)[C@@H](N=C(C)O)C(N=C(O)C[C@H](N=C(C)O)C(=N)O)O[C@@H]2CO)O[C@H](CO)[C@@H](O[C@@H]2O[C@H](CO)[C@@H](O)[C@H](O)[C@@H]2O)[C@@H]1O

The same reaction in each source database:
- ModelSEED rxn00828: CMP-N-acetylneuraminate = Glycoprotein
